Organism: Homo sapiens

Receptors in cell-cell communication lists:
ITGB1 (Integrin beta-1): listed by CellTalkDB, LIANA consensus, LRdb, NicheNet v2, OmniPath ligrecextra; PMID 32196115
MMP14 (Matrix metalloproteinase-14): listed by ConnectomeDB2025; PMID 25304424

Ligand: LUM
Protein name: Lumican